# L-rhamnose-binding lectin CSL2 (UniProt P86178, HMDBP13783)

Organism: Oncorhynchus keta
Specific function: L-rhamnose binding lectin. Has hemagglutinating activity towards rabbit erythrocytes and human type B erythrocytes. Hemagglutinating activity is inhibited by smooth-type lipopolysaccharide (LPS) from S.flexneri 1A and E.coli K12, but not by rough-type LPS from S.flexneri, E.coli K12 and E.coli EH100. Agglutinates E.coli K12 and B.subtilis.
Domains: Gal_Lectin (PF02140)

## Associated metabolites
Lipopolysaccharide

## Gene Ontology
Cellular component: cortical granule
Molecular function: protein homodimerization activity; galactose binding; melibiose binding; rhamnose binding